4(4-(5-nitro-furan-2-ylmethylene)-3,5-dioxo-pyrazolidin-1-yl)-benzoic acid ethyl ester
Mus musculus, Comparative Toxicogenomics Database, MeSH C523934

4(4-(5-nitro-furan-2-ylmethylene)-3,5-dioxo-pyrazolidin-1-yl)-benzoic acid ethyl ester results in decreased phosphorylation of protein:
- Mapk1, Mapk3, Rela, Stat1 (PMID 24456201)

4(4-(5-nitro-furan-2-ylmethylene)-3,5-dioxo-pyrazolidin-1-yl)-benzoic acid ethyl ester results in decreased ubiquitination of protein:
- Ikbkg, Traf6 (PMID 24456201)

4(4-(5-nitro-furan-2-ylmethylene)-3,5-dioxo-pyrazolidin-1-yl)-benzoic acid ethyl ester results in increased expression of protein:
- Dusp1 (PMID 24456201)

4(4-(5-nitro-furan-2-ylmethylene)-3,5-dioxo-pyrazolidin-1-yl)-benzoic acid ethyl ester results in decreased activity of protein:
- Uba1 (PMID 29355596)

Interactions in context:
- 4(4-(5-nitro-furan-2-ylmethylene)-3,5-dioxo-pyrazolidin-1-yl)-benzoic acid ethyl ester inhibits the reaction [AGT protein modified form results in decreased expression of DUSP1 protein] (PMID 24456201)
- 4(4-(5-nitro-furan-2-ylmethylene)-3,5-dioxo-pyrazolidin-1-yl)-benzoic acid ethyl ester inhibits the reaction [AGT protein modified form results in increased expression of CD69 protein] (PMID 24456201)
- 4(4-(5-nitro-furan-2-ylmethylene)-3,5-dioxo-pyrazolidin-1-yl)-benzoic acid ethyl ester inhibits the reaction [AGT protein modified form results in increased expression of IL2RA protein] (PMID 24456201)
- 4(4-(5-nitro-furan-2-ylmethylene)-3,5-dioxo-pyrazolidin-1-yl)-benzoic acid ethyl ester inhibits the reaction [AGT protein modified form results in increased phosphorylation of and results in decreased expression of NFKBIA protein] (PMID 24456201)
- 4(4-(5-nitro-furan-2-ylmethylene)-3,5-dioxo-pyrazolidin-1-yl)-benzoic acid ethyl ester inhibits the reaction [AGT protein modified form results in increased phosphorylation of MAPK1 protein] (PMID 24456201)
- 4(4-(5-nitro-furan-2-ylmethylene)-3,5-dioxo-pyrazolidin-1-yl)-benzoic acid ethyl ester inhibits the reaction [AGT protein modified form results in increased phosphorylation of MAPK3 protein] (PMID 24456201)
- 4(4-(5-nitro-furan-2-ylmethylene)-3,5-dioxo-pyrazolidin-1-yl)-benzoic acid ethyl ester inhibits the reaction [AGT protein modified form results in increased phosphorylation of RELA protein] (PMID 24456201)
- 4(4-(5-nitro-furan-2-ylmethylene)-3,5-dioxo-pyrazolidin-1-yl)-benzoic acid ethyl ester inhibits the reaction [AGT protein modified form results in increased phosphorylation of STAT1 protein] (PMID 24456201)
- 4(4-(5-nitro-furan-2-ylmethylene)-3,5-dioxo-pyrazolidin-1-yl)-benzoic acid ethyl ester inhibits the reaction [AGT protein modified form results in increased secretion of [IL12A protein binds to IL12B protein]] (PMID 24456201)
- 4(4-(5-nitro-furan-2-ylmethylene)-3,5-dioxo-pyrazolidin-1-yl)-benzoic acid ethyl ester inhibits the reaction [AGT protein modified form results in increased secretion of IL6 protein] (PMID 24456201)
- 4(4-(5-nitro-furan-2-ylmethylene)-3,5-dioxo-pyrazolidin-1-yl)-benzoic acid ethyl ester inhibits the reaction [AGT protein modified form results in increased secretion of TNF protein] (PMID 24456201)
- 4(4-(5-nitro-furan-2-ylmethylene)-3,5-dioxo-pyrazolidin-1-yl)-benzoic acid ethyl ester inhibits the reaction [AGT protein modified form results in increased ubiquitination of IKBKG protein] (PMID 24456201)
- 4(4-(5-nitro-furan-2-ylmethylene)-3,5-dioxo-pyrazolidin-1-yl)-benzoic acid ethyl ester inhibits the reaction [AGT protein modified form results in increased ubiquitination of TRAF6 protein] (PMID 24456201)
- 4(4-(5-nitro-furan-2-ylmethylene)-3,5-dioxo-pyrazolidin-1-yl)-benzoic acid ethyl ester results in decreased degradation of and affects the localization of CTNNB1 protein (PMID 29355596)
- CTNNB1 gene mutant form results in decreased susceptibility to 4(4-(5-nitro-furan-2-ylmethylene)-3,5-dioxo-pyrazolidin-1-yl)-benzoic acid ethyl ester (PMID 29355596)
- 4(4-(5-nitro-furan-2-ylmethylene)-3,5-dioxo-pyrazolidin-1-yl)-benzoic acid ethyl ester results in decreased phosphorylation of and results in increased expression of NFKBIA protein (PMID 24456201)

Effects on cell and tissue processes:
- 4(4-(5-nitro-furan-2-ylmethylene)-3,5-dioxo-pyrazolidin-1-yl)-benzoic acid ethyl ester results in decreased female meiosis II, in Zygote, Cells, Cultured (PMID 29355596)
- 4(4-(5-nitro-furan-2-ylmethylene)-3,5-dioxo-pyrazolidin-1-yl)-benzoic acid ethyl ester inhibits the reaction [AGT protein modified form results in increased mature conventional dendritic cell differentiation], in Bone Marrow, Dendritic Cells, Cells, Cultured (PMID 24456201)
- 4(4-(5-nitro-furan-2-ylmethylene)-3,5-dioxo-pyrazolidin-1-yl)-benzoic acid ethyl ester inhibits the reaction [AGT protein modified form results in increased positive regulation of dendritic cell antigen processing and presentation], in Bone Marrow, Dendritic Cells, Cells, Cultured (PMID 24456201)
- 4(4-(5-nitro-furan-2-ylmethylene)-3,5-dioxo-pyrazolidin-1-yl)-benzoic acid ethyl ester inhibits the reaction [[AGT protein modified form results in increased positive regulation of dendritic cell antigen processing and presentation] which results in increased positive regulation of T cell proliferation], in Bone Marrow, Dendritic Cells, Cells, Cultured (PMID 24456201)
- 4(4-(5-nitro-furan-2-ylmethylene)-3,5-dioxo-pyrazolidin-1-yl)-benzoic acid ethyl ester inhibits the reaction [AGT protein modified form results in increased positive regulation of dendritic cell cytokine production], in Bone Marrow, Dendritic Cells, Cells, Cultured (PMID 24456201)
- 4(4-(5-nitro-furan-2-ylmethylene)-3,5-dioxo-pyrazolidin-1-yl)-benzoic acid ethyl ester inhibits the reaction [AGT protein modified form results in increased positive regulation of I-kappaB kinase/NF-kappaB signaling], in Dendritic Cells, Cell Line, Transformed (PMID 24456201)
- 4(4-(5-nitro-furan-2-ylmethylene)-3,5-dioxo-pyrazolidin-1-yl)-benzoic acid ethyl ester results in decreased positive regulation of I-kappaB kinase/NF-kappaB signaling, in Dendritic Cells, Cell Line, Transformed (PMID 24456201)
- 4(4-(5-nitro-furan-2-ylmethylene)-3,5-dioxo-pyrazolidin-1-yl)-benzoic acid ethyl ester results in increased protein localization to meiotic spindle, in Zygote, Cells, Cultured (PMID 29355596)
- [4(4-(5-nitro-furan-2-ylmethylene)-3,5-dioxo-pyrazolidin-1-yl)-benzoic acid ethyl ester results in increased protein localization to meiotic spindle] which affects the localization of CTNNB1 protein, in Zygote, Cells, Cultured (PMID 29355596)
- 4(4-(5-nitro-furan-2-ylmethylene)-3,5-dioxo-pyrazolidin-1-yl)-benzoic acid ethyl ester results in decreased sperm DNA decondensation, in Zygote, Cells, Cultured (PMID 29355596)
- 4(4-(5-nitro-furan-2-ylmethylene)-3,5-dioxo-pyrazolidin-1-yl)-benzoic acid ethyl ester results in decreased zygote asymmetric cell division, in Zygote, Cells, Cultured (PMID 29355596)
- CTNNB1 gene mutant form inhibits the reaction [4(4-(5-nitro-furan-2-ylmethylene)-3,5-dioxo-pyrazolidin-1-yl)-benzoic acid ethyl ester results in decreased zygote asymmetric cell division], in Zygote, Cells, Cultured (PMID 29355596)
